Polylactic Acid-Polyglycolic Acid Copolymer
Bos taurus, Comparative Toxicogenomics Database, MeSH D000077182

Interactions in context:
- [Chitosan co-treated with Polylactic Acid-Polyglycolic Acid Copolymer] results in increased expression of ACAN mRNA (PMID 17607738)
- [Chitosan co-treated with Polylactic Acid-Polyglycolic Acid Copolymer] results in increased expression of COL2A1 mRNA (PMID 17607738)
